Regulated entity: DNA_fragmentation
Type: phenotype
Organism: Homo sapiens
Identifier: SIGNOR-PH22

Curated causal relations that act on it:
1. CASP3 (Caspase-3) up-regulates DNA_fragmentation (phenotype) (indirect).
  Evidence (PMID 10200555; Homo sapiens): Caspase-3 is required for blebbing, chromatin condensation and dna fragmentation
2. Caspase 3 complex (complex: CASP3) up-regulates DNA_fragmentation (phenotype) (indirect).
  Evidence (PMID 10200555; Homo sapiens): Caspase-3 is required for blebbing, chromatin condensation and dna fragmentation
3. DFFB (DNA fragmentation factor subunit beta) up-regulates DNA_fragmentation (phenotype) (indirect).
  Evidence (PMID 9422513; Homo sapiens, JURKAT cell; Cleavage of ICAD/DFF-45): The specific cleavage of icad/dff-45 by caspase-3 relieves the inhibition and promotes the endonuclease activity of cad, resulting in apoptotic dna fragmentation